Class: G protein-coupled receptor

Ligands:
- Endogenous: L-glutamic acid (agonist; pEC50 5.3-5.4; human; PMID 10443583)
- Endogenous: L-glutamic acid (agonist, full agonist; pKi 6.4; rat; PMID 10884552)
- Endogenous: L-glutamic acid (agonist, full agonist; pKi 7.4; human; PMID 10530814)
- Endogenous: NAAG (agonist, full agonist, selective; pKi 4.7; human; PMID 10884552)
- (1S,3R)-ACPD (agonist, full agonist; pKi 4.7; human; PMID 10530814)
- (1S,3R)-ACPD (agonist, full agonist; pKi 4.8; rat; PMID 10884552)
- (2R,3R)-APDC (agonist, full agonist; pKi 5.3; human; PMID 10530814)
- DCG-IV (agonist, full agonist; pKi 6.8; rat; PMID 10884552)
- DCG-IV (agonist, full agonist; pKi 7.2; human; PMID 10530814)
- L-CCG-I (agonist, full agonist; pKi 7.4; human; PMID 10530814)
- L-CCG-I (agonist, full agonist; pKi 6.5; rat; PMID 10884552)
- LY379268 (agonist, full agonist; pKi 4.8; human; PMID 10090786)
- [3H]LY341495 (agonist, full agonist; pKd 7.3; rat; PMID 10884552)
- eglumegad (agonist, full agonist; pKi 7.3; rat; PMID 10884552)
- eglumegad (agonist, full agonist; pKi 8.9; human; PMID 10530814, 10090786)
- LY2389575 (allosteric modulator, negative, selective; pIC50 6.7; human; PMID 22607673)
- ML337 (allosteric modulator, negative, selective; pIC50 6.2; rat; PMID 23718281)
- MNI-135 (allosteric modulator, negative; pEC50 7.5; rat; PMID 17416742)
- MNI-136 (allosteric modulator, negative; pIC50 7.7; rat; PMID 17416742)
- MNI-137 (allosteric modulator, negative; pIC50 7.7; rat; PMID 17416742)
- Ro4491533 (allosteric modulator, negative; pIC50 6.6; human; PMID 22091727)
- Ro4491533 (allosteric modulator, negative; pIC50 8.0; rat; PMID 20971004)
- VU0463597 (allosteric modulator, negative; pIC50 5.8-6.2; rat; PMID 22607673)
- VU0650786 (allosteric modulator, negative; pIC50 6.4; human; PMID 26335039)
- compound 2 [PMID: 21105727] (allosteric modulator, positive; pEC50 4.9; human; PMID 21105727)
- compound 3 [PMID: 21105727] (allosteric modulator, positive; pEC50 5.1; human; PMID 21105727)
- compound 4 [PMID: 21105727] (allosteric modulator, positive; pEC50 5.0; human; PMID 21105727)
- (+)-MCPG (antagonist; pKi 3.8; human; PMID 10530814)
- LY341495 (antagonist; pKi 8.0; rat; PMID 10884552)
- LY341495 (antagonist; pKi 8.9; human; PMID 10530814)
- LY395756 (antagonist; pKi 6.5; human; PMID 26341392)
- MGS0039 (antagonist; pKi 8.3-8.4; rat; PMID 14975669, 15317467)
- [3H]LY341495 (antagonist; pKd 9.1; human; PMID 10530814)
- eGlu (antagonist; pKi 5.4; rat; PMID 10884552)

Target: mGlu3 receptor
Family: Metabotropic glutamate receptors
Genes: human GRM3; mouse Grm3; rat Grm3